MNXR174460: repressor LexA

Reaction: cleaved repressor LexA (MNXM16745) = repressor LexA (MNXM21547)
Not balanced or not checked.
Compounds:
- cleaved repressor LexA (MNXM16745; metacycM:Cleaved-Repressor-LexA)
- repressor LexA (MNXM21547; metacycM:repressor-LexA)
EC numbers: 3.4.21.88 (repressor LexA)

The same reaction in each source database:
- ModelSEED rxn18114 (repressor LexA; 3.4.21.88-RXN.c; LexA repressor): repressor-LexA = Cleaved-Repressor-LexA
